Organism: Mus musculus
Source: miRTarBase
Content: experimentally tested microRNA to target interactions; genes are those of the organism named

Weak evidence from HITS-CLIP聽, PMID 24038734 (1):
Slc35e2

microRNA: hsa-miR-6778-5p
